8-ethoxy-2-(4-fluorophenyl)-3-nitro-2H-chromene
Homo sapiens, Comparative Toxicogenomics Database, MeSH C557120

8-ethoxy-2-(4-fluorophenyl)-3-nitro-2H-chromene results in increased cleavage of protein:
- CASP3, PARP1 (PMID 24831963)

8-ethoxy-2-(4-fluorophenyl)-3-nitro-2H-chromene results in decreased phosphorylation of protein:
- AKT1 (PMID 24831963)

Interactions in context:
- PTEN protein affects the susceptibility to 8-ethoxy-2-(4-fluorophenyl)-3-nitro-2H-chromene (PMID 24831963)

Effects on cell and tissue processes:
- 8-ethoxy-2-(4-fluorophenyl)-3-nitro-2H-chromene results in increased apoptotic process, in Prostate, Cell Line, Tumor (PMID 24831963)
- 8-ethoxy-2-(4-fluorophenyl)-3-nitro-2H-chromene results in decreased cell growth, in A549 Cells (PMID 30125547)
- ZEB1 protein affects the reaction [8-ethoxy-2-(4-fluorophenyl)-3-nitro-2H-chromene results in decreased cell growth], in A549 Cells (PMID 30125547)
- 8-ethoxy-2-(4-fluorophenyl)-3-nitro-2H-chromene results in decreased cell migration, in Human Umbilical Vein Endothelial Cells (PMID 30125547)
- 8-ethoxy-2-(4-fluorophenyl)-3-nitro-2H-chromene results in decreased cell population proliferation, in Prostate, Cell Line, Tumor (PMID 24831963)
- 8-ethoxy-2-(4-fluorophenyl)-3-nitro-2H-chromene results in decreased wound healing, spreading of cells, in A549 Cells (PMID 30125547)
- 8-ethoxy-2-(4-fluorophenyl)-3-nitro-2H-chromene results in decreased wound healing, spreading of cells, in Lung, Cell Line, Tumor (PMID 30125547)
